A compound

## Properties
Formula: C17H18O8
Exact mass: 350.1002
Mol weight: 350.32

## Reactions
1,2,3,4-Tetrahydro-alpha,7-dihydroxy-beta-(hydroxymethyl)-9-methoxy-3,4-dioxocyclopenta[c][1]benzopyran-6-propanal <=> this compound (R09414)
alpha-(1,2-Dihydroxyethyl)-1,2,3,4-tetrahydro-7-hydroxy-9-methoxy-3,4-dioxocyclopenta[c][1]benzopyran-6-acetaldehyde <=> this compound (R09415)

## Pathways
Metabolism of xenobiotics by cytochrome P450 (map00980)

The compound described above: 6-[2,3-Dihydroxy-1-(hydroxymethyl)propyl]-1,2-dihydro-7-hydroxy-9-methoxy-cyclopenta[c][1]benzopyran-3,4-dione
KEGG compound C19590

## Cross-references
PubChem: 124490262
